basil oil
Homo sapiens, Comparative Toxicogenomics Database, MeSH C051168

Basil oil results in increased expression of mRNA:
- ABCB1, CYP2B6, CYP3A4, NR1I2 (PMID 30071242)

Interactions in context:
- NR1I2 protein affects the reaction [basil oil results in increased expression of CYP3A4 mRNA] (PMID 30071242)
